Organism: Mycobacterium bovis (strain BCG / Tokyo 172 / ATCC 35737 / TMC 1019)

Sub-pathway: L-leucine from 3-methyl-2-oxobutanoate
Step 2 of 4: 3-isopropylmalate dehydratase large subunit, gene leuC (JTY_3004), UniProt C1AGA3, EC 4.2.1.33
  (2R,3S)-3-isopropylmalate = (2S)-2-isopropylmalate [RHEA:32287]
  Cofactors: [4Fe-4S] cluster
  Evidence for the pathway: by sequence model
Step 2 of 4: 3-isopropylmalate dehydratase small subunit, gene leuD (JTY_3003), UniProt C1AGA2, EC 4.2.1.33
  (2R,3S)-3-isopropylmalate = (2S)-2-isopropylmalate [RHEA:32287]
  Evidence for the pathway: by sequence model
Step 3 of 4: 3-isopropylmalate dehydrogenase, gene leuB (JTY_3011), UniProt C1AGB0, EC 1.1.1.85
  (2R,3S)-3-isopropylmalate + NAD(+) = 4-methyl-2-oxopentanoate + CO2 + NADH [RHEA:32271]
  Cofactors: Mg(2+), Mn(2+)
  Location: Cytoplasm
  Function: Catalyzes the oxidation of 3-carboxy-2-hydroxy-4-methylpentanoate (3-isopropylmalate) to 3-carboxy-4-methyl-2-oxopentanoate. The product decarboxylates to 4-methyl-2 oxopentanoate.
  Evidence for the pathway: by sequence model

Pathway: L-leucine biosynthesis (amino-acid biosynthesis) in Mycobacterium bovis (strain BCG / Tokyo 172 / ATCC 35737 / TMC 1019).
